Pathway figure: Acsl1‐dependent changes in metabolites in the biochemical pathway involving cysteine and glutathione metabolism
Paper: Cardiac Energy Dependence on Glucose Increases Metabolites Related to Glutathione and Activates Metabolic Genes Controlled by Mechanistic Target of Rapamycin. Jonathan C. Schisler, et al. J Am Heart Assoc. 2015 Feb;4(2):e001136. PMC4345858, Figure 9
Automatic matches of the figure's words to Homo sapiens gene names (unchecked): MAT2A, CSAD, GSTA2, GSTA1, CHAC1

Caption: Acsl1‐dependent changes in metabolites in the biochemical pathway involving cysteine and glutathione metabolism. Metabolite concentrations are identified as either increased (red) or decreased (blue) in Acsl1H−/− hearts relative to control hearts. Upregulated (yellow) and downregulated (green) genes in this pathway are also shown (see Table S1).
